FDXR: pathway-derived functional interactions
Reactome functional interaction network. Organism: Homo sapiens.

- FDXR is functionally linked, without direction, to [same complex, shared input] FDX1, FDX2.
- FDXR is functionally linked, without direction, to [same complex] CYP11A1.